Organism: Nymphaea alba (White water-lily) (Castalia alba)

Sub-pathway: malonyl-CoA from acetyl-CoA
Step 1 of 1: Acetyl-coenzyme A carboxylase carboxyl transferase subunit beta, chloroplastic, gene accD, UniProt Q6EW70, EC 2.1.3.15
  N(6)-carboxybiotinyl-L-lysyl-[protein] + acetyl-CoA = N(6)-biotinyl-L-lysyl-[protein] + malonyl-CoA [RHEA:54728]
  Cofactors: Zn(2+)
  Location: Plastid, chloroplast stroma
  Evidence for the pathway: by sequence model

Pathway: malonyl-CoA biosynthesis (lipid metabolism) in Nymphaea alba (White water-lily) (Castalia alba).
